HERC4 (Homo sapiens): relations recorded in Comparative Toxicogenomics Database
Pathway Commons computed the links between genes from records about chemicals. Many just mean that two genes share a chemical or a treatment in the cited papers.

HERC4 has its expression controlled by INS [PMID 28628672]; PPARA [PMID 19710929].
HERC4 is affected by (-)-epigallocatechin 3-gallate [PMID 22079256]; 2,2',4,4'-Tetrabromodiphenyl ether [PMID 31675489]; 2,4,6-tribromophenol [PMID 31675489]; 2,4-dibromophenyl 2,4,6-tribromophenyl ether [PMID 31675489]; 2-methylcholine [PMID 21179406]; 3,3',5,5'-tetrabromobisphenol A [PMID 31675489]; 3-isobutyl-1-methyl-7H-xanthine [PMID 28628672]; Bisphenol B [PMID 34186270]; Dasatinib [PMID 20579391]; Zinc deficiency [PMID 18593933]; acrylamide [PMID 32763439]; aflatoxin B1 [PMID 30157460]; benzo[a]pyrene diol epoxide I [PMID 19150397]; biotin [PMID 15219929]; bisphenol A [PMID 28628672, 29275510, 30816183, 31675489, 32528016, 33376534 and 1 more]; bisphenol F [PMID 34186270]; carbamazepine [PMID 25979313]; crocidolite asbestos [PMID 18687144]; dexamethasone [PMID 28628672]; dicrotophos [PMID 28302478]; doxorubicin [PMID 29803840]; formaldehyde [PMID 20655997, 23416264]; indometacin [PMID 28628672]; ivermectin [PMID 32959892]; nickel atom [PMID 23195993].
HERC4 is affected by nickel sulfate [PMID 16780908]; pirinixic acid [PMID 19710929]; potassium chromate [PMID 22079256]; silicon dioxide [PMID 25895662]; temozolomide [PMID 31758290]; testosterone undecanoate [PMID 19074003]; trichostatin A [PMID 24935251]; urethane [PMID 28818685]; valproic acid [PMID 29154799]; zoledronic acid [PMID 20977926].